MNXR107138: Pyridoxamine-pyruvic transaminase

Reaction: L-alanine (MNXM1105732) + pyridoxal (MNXM311) = pyruvate (MNXM23) + pyridoxamine (MNXM548)
Mass and charge balanced.
Compounds:
- L-alanine (MNXM1105732; chebi:57972), C3H7NO2, charge 0, SMILES C[C@H]([NH3+])C(=O)[O-]
- pyridoxal (MNXM311; chebi:17310), C8H9NO3, charge 0, SMILES CC1=C(O)C(C=O)=C(CO)C=N1
- pyruvate (MNXM23; chebi:15361), C3H3O3, charge -1, SMILES CC(=O)C(=O)[O-]
- pyridoxamine (MNXM548; chebi:57761), C8H13N2O2, charge 1, SMILES CC1=NC=C(CO)C(C[NH3+])=C1O
EC numbers: 2.6.1.30 (pyridoxamine--pyruvate transaminase)

The same reaction in each source database:
- BiGG PDYXPT_c (Pyridoxamine-pyruvic transaminase): L-Alanine + Pyridoxal = Pyridoxamine + Pyruvate
- KEGG R01712 (pyridoxamine:pyruvate aminotransferase): Pyridoxamine + Pyruvate <=> Pyridoxal + L-Alanine
- MetaCyc 2.6.1.30-RXN: pyridoxamine + pyruvate <=> pyridoxal + L-alanine
- Rhea 12841: pyridoxamine + pyruvate = pyridoxal + L-alanine
- SABIO-RK 1824: Pyruvate + Pyridoxamine = L-Alanine + Pyridoxal
- ModelSEED rxn01253 (Pyridoxamine:pyruvate aminotransferase; R01712; pyridoxamine-pyruvate transaminase; pyridoxamine-pyruvic transaminase; pyridoxamine:pyruvate aminotransferase): Pyruvate + PM = L-Alanine + Pyridoxal
